EC 2.7.11.13: protein kinase C (BRENDA) (part 9 of 10)
Subunits in Mus musculus: PKC domain structure, overview [Tan 2003]; PKC domain composition [Violin 2003]; x * 78000, SDS-PAGE [Grossoni 2007]; x * 82000, isozyme PKCalpha, SDS-PAGE [Beaudry 2006]; x * 67000, SDS-PAGE [Liu 2019]
Molecular weight in Mus musculus: 78000 Da (x * 78000, SDS-PAGE) [Grossoni 2007]; 82000 Da (x * 82000, isozyme PKCalpha, SDS-PAGE) [Beaudry 2006]; 7000 Da (SDS-PAGE, PKCthetaC1B subdomain) [Rahman 2013]; 100000 Da (SDS-PAGE, full-length PKCtheta) [Rahman 2013]
pH optimum in Mus musculus: 7.4 (assay at) [Beaudry 2006]
Temperature optimum in Mus musculus: 37 °C (assay at) [Beaudry 2006]; 20 °C (assay at) [Wang 2012]
Crystal structure in Mus musculus: crystal structure of the cys2 activator-binding domain of protein kinase C delta in complex with phorbol ester [Zhang 1995]; crystal structure of PKCthetaC1B is determined to 1.63 A resolution. It is shown that, Trp253 at the rim of the activator-binding pocket is orientated towards the membrane [Rahman 2013]; crystal structure of PKCioata is determined at 2.4 A. The structure of the PKCiota/Par-3 peptide complex reveals that the kinase domain adopts an active conformation even though Thr402 in the activation loop is not phosphorylated. The Par-3 peptide binds to the groove between the N- and C-lobes of the kinase via combined hydrophobic and charge-charge interactions [Wang 2012]
Cloning in Mus musculus: PKCdeltaII expressed in COS-1 cells [Sakurai 2001]; expression of mutant enzymes in COS cells [Orr 1994]; wild-type and mutant enzymes overexpressed in COS cells [Zhang 1993]; isolation of cloned mouse protein kinase C beta-II cDNA [Tang 1990]; isolation of cDNA clones encoding protein kinase C [Housey 1987]; expression in COS cells [Knopf 1986]; cDNA sequence encoding mouse PKC-gamma isolated from a C57BL/6 brain cDNA library [Bowers 1993]; expressed in insect cells via a baculovirus expression vector, a 75000 Da protein is synthesized which, unlike other PKC isoforms, does not bind phorbol ester, even at very high concentrations [Goodnight 1992]; COS cells transfected with the PKC lambda expression plasmid [Akimoto 1994]; expression of GFP-tagged PKC [Violin 2003]; expression of wild-type and mutant isozyme PKCepsilon in NIH3T3 fibroblasts as GFP-tagged proteins [Xu 2007]; overexpression PKCdelta in NMuMG cells, a normal immortalized mammary cell line derived from NAMRU mice [Grossoni 2007]; expression of isozymes PKCepsilon and PKCzeta in Saccharomyces cerevisiae, subcloning in Escherichia coli [Saraiva 2006]; co-expression of PKC isozymes and insulin in HEK-293 or CHO cells, interaction analysis, overview [Sampson 2006]; expressed in Escherichia coli as a GST-fusion protein [Rahman 2013]; expressed in Sf9 cells as a His-tagged fusion protein using the baculovirus system [Wang 2012]; expressed in COS-7 and Neuro2A cells [Kumar 2015]
Purification in Mus musculus: using affinity purification through glutathione-Sepharose 4B columns, subsequent cleavage of the GST tag, ammonium sulfate precipitation and gel filtration chromatography [Rahman 2013]; using Ni-NTA chromatography [Wang 2012]
Names used in Mus musculus: protein kinase C, beta type [Saijo 2002, Sutton 1998, Keranen 1995, Zhang 1994, Orr 1994, Zhang 1993, Tang 1990, Housey 1988, Housey 1987, Ono 1986a, Ono 1986b, Knopf 1986]; protein kinase C, delta type [Mecklenbrauker 2002, Sakurai 2001, Le Good 1998, Zhang 1995, Mizuno 1991, Mischak 1991]; protein kinase Cdelta [Mecklenbrauker 2002]; PKC deltaII [Sakurai 2001]; protein kinase C delta [Sakurai 2001]; protein kinase C, gamma type [Knopf 1986, Ono 1988a, Xu 1997, Bowers 1993, Chen 1990]; protein kinase C, epsilon type [Wang 1998, Schaap 1989]; PKC-epsilon [Schaap 1989]; PICK1 [Staudinger 1995]; protein kinase C, alpha type [Staudinger 1995, Megidish 1989, Rose-John 1988]; alpha-PKC [Megidish 1989]; nPKC eta [Osada 1990]; protein kinase C, eta type [Osada 1990]; protein kinase C, zeta type [Goodnight 1992]; PKC lambda [Akimoto 1994]; protein kinase C, iota type [Akimoto 1994]; PKC [Tan 2003, Guo 2004, Violin 2003, Kawakami 2004, Spitaler 2004, Harper 2007, Baldeiras 2006, Xu 2007, Beaudry 2006, Eun 2006, Saraiva 2006, Sampson 2006, Cha 2008, Hegedus 2008, Nasu-Nishimura 2010, Pinzon-Guzman 2011, Liu 2019]; PKC occurs in multiple isozymes, designated as classical, novel, and atypical isozymes, belonging to the PKC family [Guo 2004]; PKCs form a family of related serine/threonine kinases that are part of the AGC-type kinase, kinase G/protein kinase C-family kinase, superfamily [Harper 2007]; protein kinase C [Hegedus 2008]; PKCalpha (isozyme) [Lam 2008]; PKCbeta1 (isozyme) [Lam 2008]; PKCbeta2 (isozyme) [Lam 2008]; PKCdelta (isozyme) [Lam 2008]; PKCepsilon (isozyme) [Lam 2008]; PKCgamma (isozyme) [Lam 2008]; PKCthetaC1B (C1B subdomain) [Rahman 2013]; PKC-beta1 [Pinzon-Guzman 2011]; PKCiota [Wang 2012]; AS PKCdelta [Kumar 2015]; ATP analog specific protein kinase Cdelta [Kumar 2015]; PKCalpha [Goode 2019]; PKCepsilon [Goode 2019]; PKCgamma [Goode 2019]

Protein in Giardia intestinalis: pkcb (Q1H8W8) (isozyme PKCbeta; WB strain, ATCC 30957, isozymes beta, delta, epsilon, theta and zeta) [Bazan-Tejeda 2007]
Natural substrates and products in Giardia intestinalis: ATP + histone H1-IIIS -> ADP + phosphorylated histone H1-IIIS (isozyme PKCbeta) [Bazan-Tejeda 2007]; isozyme PKCbeta is involved in encystment [Bazan-Tejeda 2007]
Cofactors in Giardia intestinalis: ATP [Bazan-Tejeda 2007]
Metals and ions in Giardia intestinalis: Ca2+ (activates, required) [Bazan-Tejeda 2007]
Activators (+) in Giardia intestinalis: 1,2-diolein (activates, required) [Bazan-Tejeda 2007]; diacylglycerol (activates) [Bazan-Tejeda 2007]; phosphatidylserine (activates, required) [Bazan-Tejeda 2007]; Phospholipids (activate) [Bazan-Tejeda 2007]
Inhibitors (-) in Giardia intestinalis: BIM-I (inhibits encystment in vivo) [Bazan-Tejeda 2007]; calphostin C (interacts with the regulatory domain of PKC, inhibits encystment in vivo) [Bazan-Tejeda 2007]; chelerythrine chloride (interacts with the catalytic domain of PKC, inhibits encystment in vivo) [Bazan-Tejeda 2007]
Localisation in Giardia intestinalis: cytosol (PKC is commonly associated with a rapid redistribution of the kinase from the cytosol to membranes) [Bazan-Tejeda 2007]; intracellular (intracellular localization pattern during cyst formation) [Bazan-Tejeda 2007]; membrane (PKC is commonly associated with a rapid redistribution of the kinase from the cytosol to membranes) [Bazan-Tejeda 2007]; subcellular localization study, during encystment PKCbeta redistributs to plasma membrane from cytosol [Bazan-Tejeda 2007]
Source tissue in Giardia intestinalis: encysting cell [Bazan-Tejeda 2007]; trophozoite [Bazan-Tejeda 2007]
pH optimum in Giardia intestinalis: 7.5 (assay at) [Bazan-Tejeda 2007]
Temperature optimum in Giardia intestinalis: 30 °C (assay at) [Bazan-Tejeda 2007]
Stability in Giardia intestinalis: native PKCbeta is very sensitive to protease degradation [Bazan-Tejeda 2007]
Cloning in Giardia intestinalis: gene pkcb, isozyme PKCbeta, DNA and amino acid sequence determination and analysis, expression of the catalytic domain from PKCbeta [Bazan-Tejeda 2007]
Purification in Giardia intestinalis: native isozyme partially by anion exchange chromatography and gel filtration [Bazan-Tejeda 2007]
Names used in Giardia intestinalis: the enzyme belongs to the family of serine/threonine kinases [Bazan-Tejeda 2007]; PKC [Bazan-Tejeda 2007]

Protein in Oryctolagus cuniculus: PRKCZ (O19111) [Hao 1997]; PRKCA (P10102) [Nishizuka 1988]; PRKCB (P05772), PRKCA (P10102) [Ohno 1987]; PRKCG (P10829) [Ohno 1988a]; PRKCE (P10830) [Ohno 1988b]; studied in [Saleh 2008]
Natural substrates and products in Oryctolagus cuniculus: PKC zeta action is involved in growth and differentiation of the collecting duct [Hao 1997]
Substrates and products in Oryctolagus cuniculus: ATP + store-operated channel -> ADP + phosphorylated store-operated channel [Saleh 2008]
Activators (+) in Oryctolagus cuniculus: 1-oleoyl-2-acetyl-sn-glycerol (0.01 mM) [Saleh 2008]; phorbol 12,13-dibutyrate (0.001 mM) [Saleh 2008]
Inhibitors (-) in Oryctolagus cuniculus: chelerythrine [Saleh 2008]
Source tissue in Oryctolagus cuniculus: kidney (cortex) [Hao 1997]; kidney (low expression in vascular elements and high expression in tubule epithelium, highly expressed in proximal tubule, thick limb, and collecting duct) [Hao 1997]; brain [Ohno 1987, Ohno 1988b]; coronary artery [Saleh 2008]; mesenteric artery [Saleh 2008]; portal vein [Saleh 2008]
Names used in Oryctolagus cuniculus: PKC zeta [Hao 1997]; protein kinase C, zeta type [Hao 1997]; protein kinase C, alpha type [Nishizuka 1988, Ohno 1987]; protein kinase C, beta type [Ohno 1987]; protein kinase C, gamma type [Ohno 1988a]; protein kinase C, epsilon type [Ohno 1988b]; PKC [Saleh 2008]

Protein in Bos taurus: PRKCA (P04409), PRKCB (P05126) [Nishizuka 1988]; PRKCA (P04409) [Parker 1986]; PRKCB (P05126) [Coussens 1986]; studied in [Matsubara 2003]
Natural substrates and products in Bos taurus: the enzyme is a phorbol ester receptor [Parker 1986]; ATP + endothelial nitric oxide synthase -> ADP + phosphorylated endothelial nitric oxide synthase (the enzyme is responsible for the negative regulation of endothelial nitric oxide synthase, a key enzyme in nitric oxide-mediated signal transduction, phosphorylation reduces the affinity of nitric oxide synthase for calmodulin) [Matsubara 2003]
Substrates and products in Bos taurus: ATP + calmodulin -> ADP + phosphorylated calmodulin (phosphorylation at Thr497 in the calmodulin-binding domain, binding is competitive to substrate endothelial nitric oxide synthase) [Matsubara 2003]; ATP + endothelial nitric oxide synthase -> ADP + phosphorylated endothelial nitric oxide synthase (phosphorylation at Thr497 in the calmodulin-binding domain, binding is competitive to substrate calmodulin) [Matsubara 2003]
Cofactors in Bos taurus: ATP [Matsubara 2003]
Metals and ions in Bos taurus: Ca2+ [Matsubara 2003]; Mg2+ [Matsubara 2003]
Activators (+) in Bos taurus: dioleoylglycerol [Matsubara 2003]; phorbol 12-myristate 13-acetate [Matsubara 2003]; phosphatidylserine [Matsubara 2003]
Source tissue in Bos taurus: brain [Parker 1986, Matsubara 2003]; aorta [Matsubara 2003]; endothelium (aortic) [Matsubara 2003]
pH optimum in Bos taurus: 7.4 (assay at) [Matsubara 2003]
Temperature optimum in Bos taurus: 25 °C (assay at) [Matsubara 2003]
Names used in Bos taurus: protein kinase C, alpha type [Nishizuka 1988, Parker 1986]; protein kinase C, beta type [Nishizuka 1988, Coussens 1986]; PKC [Matsubara 2003]

Protein in Cavia porcellus: female and male, several isozymes [Poole 2003]
Natural substrates and products in Cavia porcellus: the enzyme is essential for transduction of signals in a wide range of cell types, including neurons [Poole 2003]
Metals and ions in Cavia porcellus: Ca2+ (isozymes alpha, betaI, betaII, and gamma require Ca2+ for activity, isozymes delta, epsilon, eta, and theta do not) [Poole 2003]
Activators (+) in Cavia porcellus: anionic phospholipids (isozymes alpha, betaI, betaII, and gamma require anionic phospholipids for activity, isozymes delta, epsilon, eta, and theta do not) [Poole 2003]; diacylglycerol (isozymes alpha, betaI, betaII, and gamma require diacylglycerol for activity, isozymes delta, epsilon, eta, and theta do not) [Poole 2003]; the isozymes show varying activation requirements [Poole 2003]
Localisation in Cavia porcellus: cytoplasm (isozymes beta, gamma, delta, epsilon) [Poole 2003]; no isozyme delta in the nucleus [Poole 2003]
Source tissue in Cavia porcellus: capillary (isozyme gamma) [Poole 2003]; duodenum (isozymes gamma, and epsilon) [Poole 2003]; endothelial cell (isozyme gamma) [Poole 2003]; enteric nervous system (several isozymes) [Poole 2003]; fibroblast (isozyme beta) [Poole 2003]; glial cell (glial network) [Poole 2003]; ileum (myenteric neurons, isozymes gamma, lambda, and epsilon) [Poole 2003]; lymph vessel (isozyme gamma) [Poole 2003]; tissue- and cell-type-specific expression of isozymes, overview, involved in regulation of organ, e.g. intestinal, function [Poole 2003]; myenteron (myenteric neuron, isozyme beta in submucosal ganglia of neurons, isozymes gamma, eta, and theta are present in intrinsic primary afferent neurons, but not in other myenteric neurons, low expression of isozyme alpha, isozyme epsilon) [Poole 2003]; small intestine (myenteric neurons) [Poole 2003]; smooth muscle (no isozyme beta, high expression of isozyme delta) [Poole 2003]
Names used in Cavia porcellus: PKC [Poole 2003]

Protein in Saccharomyces cerevisiae: studied in [Kemp 1991, Igual 2014]; PKC1 (P24583) [Baymiller 1997, Obermaier 1995, Levin 1990]
Natural substrates and products in Saccharomyces cerevisiae: ATP + a protein -> ADP + a phosphoprotein [Kemp 1991]; PKC1-depleted cells arrested growth with small buds. PKC1 may regulate a previously unrecognized checkpoint in the cell cycle [Levin 1990]; ATP + histone H2A -> ADP + phosphorylated histone H2A [Igual 2014]; ATP + Rad53 protein -> ADP + phosphorylated Rad53 protein [Igual 2014]; ATP + Xras2 protein -> ADP + phosphorylated Xrs2 protein [Igual 2014]
Substrates and products in Saccharomyces cerevisiae: substrate specificity [Kemp 1991]
Cofactors in Saccharomyces cerevisiae: ATP [Kemp 1991]
Metals and ions in Saccharomyces cerevisiae: Mg2+ [Kemp 1991]
Inhibitors (-) in Saccharomyces cerevisiae: synthesis of peptides behaving as pseudosubstrates, determination of inhibitory potential [Kemp 1991]; QLMGGLHRHGAIINRKE (autoregulatory pseudosubstrate sequence, residues 391-407) [Kemp 1991]; Tween 80 (inhibits the enzyme at high concentration) [Kemp 1991]
Ki in Saccharomyces cerevisiae: Ki values of the pseudosubstrates in nano- to micromolar range [Kemp 1991]
Function in Saccharomyces cerevisiae: physiological function (the enzyme is required for activation of checkpoint kinases Mec1 and Tel1. Isoform PKCdelta is able to activate the DNA integrity checkpoint) [Igual 2014]
Names used in Saccharomyces cerevisiae: PKC [Kemp 1991, Igual 2014]; protein kinase C-like 1 [Baymiller 1997, Obermaier 1995, Levin 1990]; PKC1 [Igual 2014]; PKCdelta (isoform) [Igual 2014]

Protein in eukaryota: studied in [MacKintosh 1994, Adams Joseph 2003]; enzyme forms alpha, betaI ans betaII, gamma, epsilon, delta, zeta [Kemp 1991]
Reaction and mechanism in eukaryota: ATP + a [protein]-(L-serine/L-threonine) = ADP + a [protein]-(L-serine/L-threonine) phosphate (regulation of enzyme activity involves the activation loop, a polypeptide region outside the active site cleft, which is reversibly phosphorylated at a Thr residue) [Adams Joseph 2003]
Natural substrates and products in eukaryota: ATP + a protein -> ADP + a phosphoprotein [MacKintosh 1994, Kemp 1991, Adams Joseph 2003]
Substrates and products in eukaryota: substrate specificity [Kemp 1991]
Cofactors in eukaryota: ATP [MacKintosh 1994, Kemp 1991, Adams Joseph 2003]
Metals and ions in eukaryota: Mg2+ [MacKintosh 1994, Kemp 1991, Adams Joseph 2003]
Inhibitors (-) in eukaryota: bisindolylmaleimide (relatively specific for protein kinase C) [MacKintosh 1994]; N6-Dimethylaminopurine [MacKintosh 1994]; staurosporine (poorly selective for, unspecific inhibitor of a broad range of protein kinases) [MacKintosh 1994]; synthesis of peptides behaving as pseudosubstrates, determination of inhibitory potential, sequences of the different enzyme forms, required sequence properties, overview [Kemp 1991]; Tween 80 (inhibits the enzyme at high concentration) [Kemp 1991]
Ki in eukaryota: Ki values of the pseudosubstrates in nano- to micromolar range [Kemp 1991]
Post-translational modification in eukaryota: phosphoprotein (phosphorylation regulates the enzyme activity, the enzyme is phosphorylated by PDK-1 at the activation loop) [Adams Joseph 2003]
Names used in eukaryota: PKC [MacKintosh 1994, Kemp 1991, Adams Joseph 2003]

Protein in Drosophila melanogaster: studied in [Kemp 1991]; Pkc53E (P05130) [Rosenthal 1987]; Pkc98E (P13678) [Schaeffer 1989]
Natural substrates and products in Drosophila melanogaster: ATP + a protein -> ADP + a phosphoprotein [Kemp 1991]
Substrates and products in Drosophila melanogaster: substrate specificity [Kemp 1991]
Cofactors in Drosophila melanogaster: ATP [Kemp 1991]
Metals and ions in Drosophila melanogaster: Mg2+ [Kemp 1991]
Inhibitors (-) in Drosophila melanogaster: synthesis of peptides behaving as pseudosubstrates, determination of inhibitory potential [Kemp 1991]; NKMKSRLRKGALKKNV (autoregulatory pseudosubstrate sequence, residues 24-40) [Kemp 1991]; Tween 80 (inhibits the enzyme at high concentration) [Kemp 1991]
Ki in Drosophila melanogaster: Ki values of the pseudosubstrates in nano- to micromolar range [Kemp 1991]
Cloning in Drosophila melanogaster: structure and nucleotide sequence of a Drosophila melanogaster protein kinase C gene [Rosenthal 1987]
Names used in Drosophila melanogaster: PKC [Kemp 1991]; protein kinase C, brain isoenzyme [Rosenthal 1987]; protein kinase C [Schaeffer 1989]

References:
[MacKintosh 1994] MacKintosh, C.; MacKintosh, R.W. Inhibitors of protein kinases and phosphatases (1994), Trends Biochem. Sci., 19, 444-448.
[Kemp 1991] Kemp, B.E.; Pearson, R.B.; House, M. Pseudosubstrate-based peptide inhibitors (1991), Methods Enzymol., 201, 287-304.
[Adams Joseph 2003] Adams Joseph, A. Activation loop phosphorylation and catalysis in protein kinases: is there functional evidence for the autoinhibitor model? (2003), Biochemistry, 42, 601-607.
[Saijo 2002] Saijo, K.; Mecklenbrauker, I.; Santana, A.; et al. Protein kinase C beta controls nuclear factor kappaB activation in B cells through selective regulation of the IkappaB kinase alpha (2002), J. Exp. Med., 195, 1647-1652.
[Mecklenbrauker 2002] Mecklenbrauker, I.; Saijo, K.; Zheng, N.Y.; Leitges, M.; Tarakhovsky, A. Protein kinase C delta controls self-antigen-induced B-cell tolerance (2002), Nature, 416, 860-865.
[Sakurai 2001] Sakurai, Y.; Onishi, Y.; Tanimoto, Y.; Kizaki, H. Novel protein kinase C delta isoform insensitive to caspase-3 (2001), Biol. Pharm. Bull., 24, 973-977.
[Sutton 1998] Sutton, R.B.; Sprang, S.R. Structure of the protein kinase Cbeta phospholipid-binding C2 domain complexed with Ca2+ (1998), Structure, 6, 1395-1405.
[Keranen 1995] Keranen, L.M.; Dutil, E.M.; Newton, A.C. Protein kinase C is regulated in vivo by three functionally distinct phosphorylations (1995), Curr. Biol., 5, 1394-1403.
[Zhang 1994] Zhang, J.; Wang, L.; Schwartz, J.; Bond, R.W.; Bishop, W.R. Phosphorylation of Thr642 is an early event in the processing of newly synthesized protein kinase C beta 1 and is essential for its activation (1994), J. Biol. Chem., 269, 19578-19584.
[Orr 1994] Orr, J.W.; Newton, A.C. Requirement for negative charge on "activation loop" of protein kinase C (1994), J. Biol. Chem., 269, 27715-27718.
[Zhang 1993] Zhang, J.; Wang, L.; Petrin, J.; Bishop, W.R.; Bond, R.W. Characterization of site-specific mutants altered at protein kinase C beta 1 isozyme autophosphorylation sites (1993), Proc. Natl. Acad. Sci. USA, 90, 6130-6134.
[Tang 1990] Tang, Y.M.; Ashendel, C.L. Isolation of cloned mouse protein kinase C beta-II cDNA and its sequence (1990), Nucleic Acids Res., 18, 5310.
[Housey 1988] Housey, G.M.; Johnson, M.D.; Hsiao, W.L.; O'Brian, C.A.; Murphy, J.P.; Kirschmeier, P.; Weinstein, I.B. Overproduction of protein kinase C causes disordered growth control in rat fibroblasts (1988), Cell, 52, 343-354.
[Housey 1987] Housey, G.M.; O'Brian, C.A.; Johnson, M.D.; Kirschmeier, P.; Weinstein, I.B. Isolation of cDNA clones encoding protein kinase C: evidence for a protein kinase C-related gene family (1987), Proc. Natl. Acad. Sci. USA, 84, 1065-1069.
[Ono 1986a] Ono, Y.; Kurokawa, T.; Kawahara, K.; Nishimura, O.; Marumoto, R.; Igarashi, K.; Sugino, Y.; Kikkawa, U.; Ogita, K.; Nishizuka, Y. Cloning of rat brain protein kinase C complementary DNA (1986), FEBS Lett., 203, 111-115.
[Ono 1986b] Ono, Y.; Kurokawa, T.; Fujii, T.; Kawahara, K.; Igarashi, K.; Kikkawa, U.; Ogita, K.; Nishizuka, Y. Two types of complementary DNAs of rat brain protein kinase C. Heterogeneity determined by alternative splicing (1986), FEBS Lett., 206, 347-352.
[Knopf 1986] Knopf, J.L.; Lee, M.H.; Sultzman, L.A.; Kriz, R.W.; Loomis, C.R.; Hewick, R.M.; Bell, R.M. Cloning and expression of multiple protein kinase C cDNAs (1986), Cell, 46, 491-502.
[Le Good 1998] Le Good, J.A.; Ziegler, W.H.; Parekh, D.B.; Alessi, D.R.; Cohen, P.; Parker, P.J. Protein kinase C isotypes controlled by phosphoinositide 3-kinase through the protein kinase PDK1 (1998), Science, 281, 2042-2045.
[Zhang 1995] Zhang, G.; Kazanietz, M.G.; Blumberg, P.M.; Hurley, J.H. Crystal structure of the cys2 activator-binding domain of protein kinase C delta in complex with phorbol ester (1995), Cell, 81, 917-924.
[Mizuno 1991] Mizuno, K.; Kubo, K.; Saido, T.C.; Akita, Y.; Osada, S.; Kuroki, T.; Ohno, S.; Suzuki, K. Structure and properties of a ubiquitously expressed protein kinase C, nPKC delta (1991), Eur. J. Biochem., 202, 931-940.
[Mischak 1991] Mischak, H.; Bodenteich, A.; Kolch, W.; Goodnight, J.; Hofer, F.; Mushinski, J.F. Mouse protein kinase C-delta, the major isoform expressed in mouse hemopoietic cells: sequence of the cDNA, expression patterns, and characterization of the protein (1991), Biochemistry, 30, 7925-7931.
[Hao 1997] Hao, C.M.; Breyer, R.M.; Davis, L.S.; Breyer, M.D. Intrarenal distribution of rabbit PKC zeta (1997), Kidney Int., 51, 1831-1837.
[Nishizuka 1988] Nishizuka, Y. The molecular heterogeneity of protein kinase C and its implications for cellular regulation (1988), Nature, 334, 661-665.
[Parker 1986] Parker, P.J.; Coussens, L.; Totty, N.; Rhee, L.; Young, S.; Chen, E.; Stabel, S.; Waterfield, M.D.; Ullrich, A. The complete primary structure of protein kinase C - the major phorbol ester receptor (1986), Science, 233, 853-859.
[Coussens 1986] Coussens, L.; Parker, P.J.; Rhee, L.; Yang-Feng, T.L.; Chen, E.; Waterfield, M.D.; Francke, U.; Ullrich, A. Multiple, distinct forms of bovine and human protein kinase C suggest diversity in cellular signaling pathways (1986), Science, 233, 859-866.
[Rosenthal 1987] Rosenthal, A.; Rhee, L.; Yadegari, R.; Paro, R.; Ullrich, A.; Goeddel, D.V. Structure and nucleotide sequence of a Drosophila melanogaster protein kinase C gene (1987), EMBO J., 6, 433-441.
[Ono 1988a] Ono, Y.; Fujii, T.; Igarashi, K.; Kikkawa, U.; Ogita, K.; Nishizuka, Y. Nucleotide sequences of cDNAs for alpha and gamma subspecies of rat brain protein kinase C (1988), Nucleic Acids Res., 16, 5199-5200.
[Xu 1997] Xu, R.X.; Pawelczyk, T.; Xia, T.H.; Brown, S.C. NMR structure of a protein kinase C-gamma phorbol-binding domain and study of protein-lipid micelle interactions (1997), Biochemistry, 36, 10709-10717.
[Bowers 1993] Bowers, B.J.; Parham, C.L.; Sikela, J.M.; Wehner, J.M. Isolation and sequence of a mouse brain cDNA coding for protein kinase C-gamma isozyme (1993), Gene, 123, 263-265.
[Chen 1990] Chen, K.H.; Widen, S.G.; Wilson, S.H.; Huang, K.P. Characterization of the 5'-flanking region of the rat protein kinase C gamma gene (1990), J. Biol. Chem., 265, 19961-19965.
[Ohno 1987] Ohno, S.; Kawasaki, H.; Imajoh, S.; Suzuki, K.; Inagaki, M.; Yokokura, H.; Sakoh, T.; Hidaka, H. Tissue-specific expression of three distinct types of rabbit protein kinase C (1987), Nature, 325, 161-166.
[Ohno 1988a] Ohno, S.; Kawasaki, H.; Konno, Y.; Inagaki, M.; Hidaka, H.; Suzuki, K. A fourth type of rabbit protein kinase C (1988), Biochemistry, 27, 2083-2087.
[Ohno 1988b] Ohno, S.; Akita, Y.; Konno, Y.; Imajoh, S.; Suzuki, K. A novel phorbol ester receptor/protein kinase, nPKC, distantly related to the protein kinase C family (1988), Cell, 53, 731-741.
[Schaeffer 1989] Schaeffer, E.; Smith, D.; Mardon, G.; Quinn, W.; Zuker, C. Isolation and characterization of two new Drosophila protein kinase C genes, including one specifically expressed in photoreceptor cells (1989), Cell, 57, 403-412.
[Wang 1998] Wang, Q.J.; Acs, P.; Goodnight, J.; Blumberg, P.M.; Mischak, H.; Mushinski, J.F. The catalytic domain of PKC-epsilon, in reciprocal PKC-delta and -epsilon chimeras, is responsible for conferring tumorgenicity to NIH3T3 cells, whereas both regulatory and catalytic domains of PKC-epsilon contribute to in vitro transformation (1998), Oncogene, 16, 53-60.
[Schaap 1989] Schaap, D.; Parker, P.J.; Bristol, A.; Kriz, R.; Knopf, J. Unique substrate specificity and regulatory properties of PKC-epsilon: a rationale for diversity (1989), FEBS Lett., 243, 351-357.
[Staudinger 1995] Staudinger, J.; Zhou, J.; Burgess, R.; Elledge, S.J.; Olson, E.N. PICK1: a perinuclear binding protein and substrate for protein kinase C isolated by the yeast two-hybrid system (1995), J. Cell Biol., 128, 263-271.
[Megidish 1989] Megidish, T.; Mazurek, N. A mutant protein kinase C that can transform fibroblasts (1989), Nature, 342, 807-811.
[Rose-John 1988] Rose-John, S.; Dietrich, A.; Marks, F. Molecular cloning of mouse protein kinase C (PKC) cDNA from Swiss 3T3 fibroblasts (1988), Gene, 74, 465-471.
[Osada 1990] Osada, S.; Mizuno, K.; Saido, T.C.; Akita, Y.; Suzuki, K.; Kuroki, T.; Ohno, S. A phorbol ester receptor/protein kinase, nPKC eta, a new member of the protein kinase C family predominantly expressed in lung and skin (1990), J. Biol. Chem., 265, 22434-22440.
[Baymiller 1997] Baymiller, J.; McCullough, J.E. Saccharomyces cerevisiae cell lysis mutations cly5 and cly7 define temperature-sensitive alleles of PKC1, the gene encoding yeast protein kinase C (1997), Yeast, 13, 305-312.
[Obermaier 1995] Obermaier, B.; Gassenhuber, J.; Piravandi, E.; Domdey, H. Sequence analysis of a 78.6 kb segment of the left end of Saccharomyces cerevisiae chromosome II (1995), Yeast, 11, 1103-1112.
[Levin 1990] Levin, D.E.; Fields, F.O.; Kunisawa, R.; Bishop, J.M.; Thorner, J. A candidate protein kinase C gene, PKC1, is required for the S. cerevisiae cell cycle (1990), Cell, 62, 213-224.
[Goodnight 1992] Goodnight, J.; Kazanietz, M.G.; Blumberg, P.M.; Mushinski, J.F.; Mischak, H. The cDNA sequence, expression pattern and protein characteristics of mouse protein kinase C-zeta (1992), Gene, 122, 305-311.
[Akimoto 1994] Akimoto, K.; Mizuno, K.; Osada, S.; Hirai, S.; Tanuma, S.; Suzuki, K.; Ohno, S. A new member of the third class in the protein kinase C family, PKC lambda, expressed dominantly in an undifferentiated mouse embryonal carcinoma cell line and also in many tissues and cells (1994), J. Biol. Chem., 269, 12677-12683.
[Tan 2003] Tan, S.L.; Parker, P.J. Emerging and diverse roles of protein kinase C in immune cell signalling (2003), Biochem. J., 376, 545-552.
[Guo 2004] Guo, B.; Su, T.T.; Rawlings, D.J. Protein kinase C family functions in B-cell activation (2004), Curr. Opin. Immunol., 16, 367-373.
[Poole 2003] Poole, D.P.; Hunne, B.; Robbins, H.L.; Furness, J.B. Protein kinase C isoforms in the enteric nervous system (2003), Histochem. Cell Biol., 120, 51-61.
[Violin 2003] Violin, J.D.; Newton, A.C. Pathway illuminated: visualizing protein kinase C signaling (2003), IUBMB Life, 55, 653-660.
[Matsubara 2003] Matsubara, M.; Hayashi, N.; Jing, T.; Titani, K. Regulation of endothelial nitric oxide synthase by protein kinase C (2003), J. Biochem., 133, 773-781.
[Kawakami 2004] Kawakami, Y.; Nishimoto, H.; Kitaura, J.; Maeda-Yamamoto, M.; Kato, R.M.; Littman, D.R.; Rawlings, D.J.; Kawakami, T. Protein kinase C betaII regulates Akt phosphorylation on Ser-473 in a cell type- and stimulus-specific fashion (2004), J. Biol. Chem., 279, 47720-47725.
[Spitaler 2004] Spitaler, M.; Cantrell, D.A. Protein kinase C and beyond (2004), Nat. Immunol., 5, 785-790.
[Bazan-Tejeda 2007] Bazan-Tejeda, M.L.; Argueello-Garcia, R.; Bermudez-Cruz, R.M.; Robles-Flores, M.; Ortega-Pierres, G. Protein kinase C isoforms from Giardia duodenalis: identification and functional characterization of a beta-like molecule during encystment (2007), Arch. Microbiol., 187, 55-66.
[Harper 2007] Harper, M.T.; Poole, A.W. Isoform-specific functions of protein kinase C: the platelet paradigm (2007), Biochem. Soc. Trans., 35, 1005-1008.
[Baldeiras 2006] Baldeiras, I.E.; Santos, R.M.; Rosario, L.M. Protein kinase C isoform specificity of cholinergic potentiation of glucose-induced pulsatile 5-HT/insulin release from mouse pancreatic islets (2006), Biol. Res., 39, 531-539.
[Xu 2007] Xu, T.R.; He, G.; Dobson, K.; England, K.; Rumsby, M. Phosphorylation at Ser729 specifies a Golgi localisation for protein kinase C epsilon (PKCepsilon) in 3T3 fibroblasts (2007), Cell. Signal., 19, 1986-1995.
[Grossoni 2007] Grossoni, V.C.; Falbo, K.B.; Mauro, L.V.; Krasnapolski, M.A.; Kazanietz, M.G.; Bal De Kier Joffe, E.D.; Urtreger, A.J. Protein kinase C delta inhibits the production of proteolytic enzymes in murine mammary cells (2007), Clin. Exp. Metastasis, 24, 513-520.
[Beaudry 2006] Beaudry, H.; Gendron, L.; Guimond, M.O.; Payet, M.D.; Gallo-Payet, N. Involvement of protein kinase C alpha (PKC alpha) in the early action of angiotensin II type 2 (AT2) effects on neurite outgrowth in NG108-15 cells: AT2-receptor inhibits PKC alpha and p21ras activity (2006), Endocrinology, 147, 4263-4272.
[Eun 2006] Eun, S.Y.; Kim, E.H.; Kang, K.S.; Kim, H.J.; Jo, S.A.; Kim, S.J.; Jo, S.H.; Kim, S.J.; Blackshear, P.J.; Kim, J. Cell type-specific upregulation of myristoylated alanine-rich C kinase substrate and protein kinase C-alpha, -beta I, -beta II, and -delta in microglia following kainic acid-induced seizures (2006), Exp. Mol. Med., 38, 310-319.
[Saraiva 2006] Saraiva, L.; Silva, R.D.; Pereira, G.; Goncalves, J.; Corte-Real, M. Specific modulation of apoptosis and Bcl-xL phosphorylation in yeast by distinct mammalian protein kinase C isoforms (2006), J. Cell Sci., 119, 3171-3181.
[Sampson 2006] Sampson, S.R.; Cooper, D.R. Specific protein kinase C isoforms as transducers and modulators of insulin signaling (2006), Mol. Genet. Metab., 89, 32-47.
[Cha 2008] Cha, S.K.; Wu, T.; Huang, C.L. Protein kinase C inhibits caveolae-mediated endocytosis of TRPV5 (2008), Am. J. Physiol. Renal Physiol., 294, F1212-F1221.
[Hegedus 2008] Hegedus, C.; Lakatos, P.; Olah, G.; Toth, B.I.; Gergely, S.; Szabo, E.; Biro, T.; Szabo, C.; Virag, L. Protein kinase C protects from DNA damage-induced necrotic cell death by inhibiting poly(ADP-ribose) polymerase-1 (2008), FEBS Lett., 582, 1672-1678.
[Saleh 2008] Saleh, S.N.; Albert, A.P.; Peppiatt-Wildman, C.M.; Large, W.A. Diverse properties of store-operated TRPC channels activated by protein kinase C in vascular myocytes (2008), J. Physiol., 586, 2463-2476.
[Lam 2008] Lam, J.S.; Wang, L.; Lin, L.; Chan, S.O. Role of protein kinase C in selective inhibition of mouse retinal neurites during contacts with chondroitin sulfates (2008), Neurosci. Lett., 434, 150-154.
[Nasu-Nishimura 2010] Nasu-Nishimura, Y.; Jaffe, H.; Isaac, J.T.; Roche, K.W. Differential regulation of kainate receptor trafficking by phosphorylation of distinct sites on GluR6 (2010), J. Biol. Chem., 285, 2847-2856.
[Rahman 2013] Rahman, G.M.; Shanker, S.; Lewin, N.E.; Kedei, N.; Hill, C.S.; Prasad, B.V.; Blumberg, P.M.; Das, J. Identification of the activator-binding residues in the second cysteine-rich regulatory domain of protein kinase Ctheta (PKCtheta) (2013), Biochem. J., 451, 33-44.
[Pinzon-Guzman 2011] Pinzon-Guzman, C.; Zhang, S.S.; Barnstable, C.J. Specific protein kinase C isoforms are required for rod photoreceptor differentiation (2011), J. Neurosci., 31, 18606-18617.
[Wang 2012] Wang, C.; Shang, Y.; Yu, J.; Zhang, M. Substrate recognition mechanism of atypical protein kinase Cs revealed by the structure of PKCiota in complex with a substrate peptide from Par-3 (2012), Structure, 20, 791-801.
[Kumar 2015] Kumar, V.; Weng, Y.C.; Geldenhuys, W.J.; Wang, D.; Han, X.; Messing, R.O.; Chou, W.H. Generation and characterization of ATP analog-specific protein kinase Cdelta (2015), J. Biol. Chem., 290, 1936-1951.
[Igual 2014] Igual, J. Protein kinase C controls activation of the DNA integrity checkpoint (2014), Nucleic Acids Res., 42, 7084-7095.
[Liu 2019] Liu, P.; Li, Y.; Qi, X.; Xu, J.; Liu, D.; Ji, X.; Chi, T.; Liu, H.; Zou, L. Protein kinase C is involved in the neuroprotective effect of berberine against intrastriatal injection of quinolinic acid-induced biochemical alteration in mice (2019), J. Cell. Mol. Med., 23, 6343-6354 .
[Goode 2019] Goode, D.J.; Molliver, D.C. Phospho-substrate profiling of Epac-dependent protein kinase C activity (2019), Mol. Cell. Biochem., 456, 167-178 .